Peptidyl-diphthamide biosynthesis in Methanosarcina barkeri (strain Fusaro / DSM 804)

Class: Protein modification

Member: Diphthine synthase, gene dphB (Mbar_A2900), UniProt Q467Z4, EC 2.1.1.98
  2-[(3S)-amino-3-carboxypropyl]-L-histidyl-[translation elongation factor 2] + 3 S-adenosyl-L-methionine = diphthine-[translation elongation factor 2] + 3 S-adenosyl-L-homocysteine + 3 H(+) [RHEA:36415]
  Function: S-adenosyl-L-methionine-dependent methyltransferase that catalyzes the trimethylation of the amino group of the modified target histidine residue in translation elongation factor 2 (EF-2), to form an intermediate called diphthine. The three successive methylation reactions represent the second step of diphthamide biosynthesis.
  Evidence for the pathway: by sequence model
